EC 1.17.1.3: leucoanthocyanidin reductase

Other names: leucocyanidin reductase
Class: Oxidoreductases (EC 1.-.-.-) > Acting on CH or CH2 groups (EC 1.17.-.-) > With NAD(+) or NADP(+) as acceptor (EC 1.17.1.-)
Reaction catalysed:
- (2R,3S)-catechin + NADP(+) + H2O = (2R,3S,4S)-leucocyanidin + NADPH + H(+)
Rhea reactions: (2R,3S)-catechin + NADP(+) + H2O = (2R,3S,4S)-leucocyanidin + NADPH + H(+) (RHEA:10616)
Comments:
- Catalyzes the synthesis of catechin, catechin-4beta-ol (leucocyanidin) and the related flavan-3-ols afzelechin and gallocatechin, which are initiating monomers in the synthesis of plant polymeric proanthocyanidins or condensed tannins.
- While 2,3-trans-3,4-cis-leucocyanidin is the preferred flavan-3,4-diol substrate, 2,3-trans-3,4-cis-leucodelphinidin and 2,3-trans-3, 4-cis-leucopelargonidin can also act as substrates, but more slowly.
- NADH can replace NADPH but is oxidized more slowly.
Pathways recorded on its proteins:
- Flavonoid metabolism; proanthocyanidin biosynthesis (1)

Swiss-Prot proteins (1 in 1 organisms):
- Desmodium uncinatum (Silverleaf Spanish clover) (Hedysarum uncinatum): LAR (Q84V83)
